N-terminal N,N-dimethyl-L-alanyl-L-prolyl-L-lysyl-[protein] (cpd42601) in ModelSEED biochemistry

Formed in:
- S-Adenosyl-L-methionine + N-terminal N-methyl-L-alanyl-L-prolyl-L-lysyl-[protein] <=> S-Adenosyl-homocysteine + H+ + N-terminal N,N-dimethyl-L-alanyl-L-prolyl-L-lysyl-[protein] (rxn53748)
Consumed in:
- S-Adenosyl-L-methionine + N-terminal N,N-dimethyl-L-alanyl-L-prolyl-L-lysyl-[protein] <=> S-Adenosyl-homocysteine + H+ + N-terminal N,N,N-trimethyl-L-alanyl-L-prolyl-L-lysyl-[protein] (rxn53749)